Organism: Homo sapiens
Source: UniProt keyword, keyword

Members (6):
VN1R1, VN1R17P, VN1R2, VN1R3, VN1R4, VN1R5

Category: Pheromone response